Kinetic measurements of one enzymatic reaction
Bacteroides fragilis: keratan-sulfate endo-1,4-beta-galactosidase (EC 3.2.1.103). Source: Kinetic studies on endo-beta-galactosidase by a novel colorimetric assay and synthesis of N-acetyllactosamine-repeating oligosaccharide beta-glycosides using its transglycosylation activity (PMID 12950254).
  - forward direction; rate law Michaelis-Menten; pH 5.8, 37 °C; Km(Gal-beta1->4GlcNAc-beta1->3Gal-beta1->4GlcNAc-beta-pNP) 0.00013 M, kcat/Km(Gal-beta1->4GlcNAc-beta1->3Gal-beta1->4GlcNAc-beta-pNP) 4.3e+04 M^-1 s^-1, Vmax 0.000185 mol s^-1 g^-1, concentration(Gal-beta1->4GlcNAc-beta1->3Gal-beta1->4GlcNAc-beta-pNP) 2e-05 to 0.00075 M, kcat 5.59 s^-1
Citrobacter freundii: keratan-sulfate endo-1,4-beta-galactosidase (EC 3.2.1.103). Source: Kinetic studies on endo-beta-galactosidase by a novel colorimetric assay and synthesis of N-acetyllactosamine-repeating oligosaccharide beta-glycosides using its transglycosylation activity (PMID 12950254).
  - forward direction; rate law Michaelis-Menten; pH 5.8, 37 °C; Km(Gal-beta1->4GlcNAc-beta1->3Gal-beta1->4GlcNAc-beta-pNP) 8e-05 ± 1e-05 M, kcat/Km(Gal-beta1->4GlcNAc-beta1->3Gal-beta1->4GlcNAc-beta-pNP) 9.11e+05 M^-1 s^-1, Vmax 0.0026 ± 0.0002333 mol s^-1 g^-1, Vmax/Km(Gal-beta1->4GlcNAc-beta1->3Gal-beta1->4GlcNAc-beta-pNP) 32.5 l g^-1 s^-1, kcat 72.9 ± 6.5 s^-1, concentration(Gal-beta1->4GlcNAc-beta1->3Gal-beta1->4GlcNAc-beta-pNP) 2e-05 to 0.00075 M

Reaction: Gal-beta1->4GlcNAc-beta1->3Gal-beta1->4GlcNAc-beta-pNP + H2O <-> p-Nitrophenyl-N-acetyl-beta-D-glucosaminide + Gal-beta1->4GlcNAc-beta1->3Gal (SABIO-RK)